Enzyme: abieta-7,13-diene hydroxylase
EC 1.14.14.144
Class: Oxidoreductases > Acting on paired donors, with incorporation or reduction of molecular oxygen > With reduced flavin or flavoprotein as one donor, and incorporation of one atom of oxygen into the other donor
Systematic name: abieta-7,13-diene,[reduced NADPH---hemoprotein reductase]:oxygen oxidoreductase (18-hydroxylating)
Also called: abietadiene hydroxylase (ambiguous)

Reaction:
- abieta-7,13-diene + [reduced NADPH---hemoprotein reductase] + O2 = abieta-7,13-dien-18-ol + [oxidized NADPH---hemoprotein reductase] + H2O

Reactions in KEGG:
- (-)-Abietadiene + [Reduced NADPH---hemoprotein reductase] + Oxygen <=> Abietinol + [Oxidized NADPH---hemoprotein reductase] + H2O (R06351)

Substrates:
- abieta-7,13-diene; [reduced NADPH---hemoprotein reductase]; O2

Products:
- abieta-7,13-dien-18-ol; [oxidized NADPH---hemoprotein reductase]; H2O

Pathways:
- Diterpenoid biosynthesis (map00904)
- Metabolic pathways (map01100)
- Biosynthesis of secondary metabolites (map01110)

Comment:
- A cytochrome P-450 (heme-thiolate) protein. This enzyme catalyses a step in the pathway of abietic acid biosynthesis. The activity has been demonstrated in cell-free stem extracts of Abies grandis (grand fir) and Pinus contorta (lodgepole pine). Activity is induced by wounding of the plant tissue [2].

History:
- EC 1.14.14.144 created 2009 as EC 1.14.13.108, modified 2012, transferred 2018 to EC 1.14.14.144

References:
- Funk C and Croteau R. Diterpenoid resin acid biosynthesis in conifers: characterization of two cytochrome P450-dependent monooxygenases and an aldehyde dehydrogenase involved in abietic acid biosynthesis. Arch Biochem Biophys 308:258-66 (1994) PMID:8311462
- Funk C et al. Regulation of Oleoresinosis in Grand Fir (Abies grandis) (Coordinate Induction of Monoterpene and Diterpene Cyclases and Two Cytochrome P450-Dependent Diterpenoid Hydroxylases by Stem Wounding). Plant Physiol 106:999-1005 (1994) PMID:12232380
